Cyp4a12b, cytochrome P450, family 4, subfamily a, polypeptide 12B (Mus musculus)

Lipid-related gene in the LIPID MAPS Proteome Database (LMP004806). Gene ID 13118. UniProt B0G0Y2.

Synonyms: BC060945; Cyp4a12
Map Location: 4 D1 4
Similarity: Belongs to the cytochrome P450 family.
GO function: heme binding (IEA); iron ion binding (IEA); monooxygenase activity (IEA); oxidoreductase activity, acting on paired donors, with incorporation or reduction of molecular oxygen (IEA)
Domains: Cytochrome P450; Cytochrome P450, conserved site; Cytochrome P450, E-class, group I